A biochemical reaction

[Equation]
D-Galactonate <=> 2-Dehydro-3-deoxy-D-galactonate + H2O

[Compounds]
* H2O (C00001, H2O)
* D-Galactonate (C00880, C6H12O7)
* 2-Dehydro-3-deoxy-D-galactonate (C01216, C6H10O6)

[Substrate-product pairs]
* D-Galactonate / 2-Dehydro-3-deoxy-D-galactonate (RC00543)

[Pathways]
* Galactose metabolism (map00052)
* Metabolic pathways (map01100)
* Microbial metabolism in diverse environments (map01120)

[Modules]
* Non-phosphorylative Entner-Doudoroff pathway, gluconate/galactonate => glycerate (M00309)
* D-galactonate degradation, De Ley-Doudoroff pathway, D-galactonate => glycerate-3P (M00552)
* Semi-phosphorylative Entner-Doudoroff pathway, gluconate/galactonate => glycerate-3P (M00633)

This reaction is D-galactonate hydro-lyase.
KEGG reaction R03033

[Enzymes]
* gluconate/galactonate dehydratase (EC 4.2.1.140)
* galactonate dehydratase (EC 4.2.1.6)

[Orthologs]
* galactonate dehydratase (dgoD, K01684): E. coli dgoD
* gluconate/galactonate dehydratase (gnaD, K05308)

[Cross-references]
* RHEA: 18652
